MNXR180515: Orotate Phosphoribosyltransferase

Reaction: 5-phospho-alpha-D-ribose 1-diphosphate (MNXM1104453) + orotate (MNXM235) = diphosphate (MNXM11) + CO2 (MNXM13) + Uracil Monophosphate (MNXM722398)
Not balanced or not checked.
Compounds:
- 5-phospho-alpha-D-ribose 1-diphosphate (MNXM1104453; chebi:58017), C5H8O14P3, charge -5, SMILES O=P([O-])([O-])OC[C@H]1O[C@H](OP(=O)([O-])OP(=O)([O-])[O-])[C@H](O)[C@@H]1O
- orotate (MNXM235; chebi:30839), C5H3N2O4, charge -1, SMILES O=C1C=C(C(=O)[O-])NC(=O)N1
- diphosphate (MNXM11; chebi:33019), HO7P2, charge -3, SMILES [H]OP(=O)([O-])OP(=O)([O-])[O-]
- CO2 (MNXM13; chebi:16526), CO2, charge 0, SMILES O=C=O
- Uracil Monophosphate (MNXM722398; seedM:cpd30013)
EC numbers: 2.4.2.10 (orotate phosphoribosyltransferase); 4.1.1.23 (orotidine-5'-phosphate decarboxylase)

The same reaction in each source database:
- ModelSEED rxn34029 (Orotate Phosphoribosyltransferase; JM_Cre_433): PRPP + Orotate = CO2 + PPi + Uracil Monophosphate
